# protein RIC-3
KEGG ortholog K26164
Symbol: RIC3

Functional classification
* KEGG Orthology (KO) > Brite Hierarchies > Protein families: genetic information processing > Chaperones and folding catalysts
* Chaperones and folding catalysts > Other chaperones and cochaperones > Others

Genes in model organisms
* Homo sapiens (human): RIC3
* Mus musculus (house mouse): Ric3
* Drosophila melanogaster (fruit fly): RIC-3
* Caenorhabditis elegans (nematode): ric-3
* Rattus norvegicus (rat): Ric3
* Danio rerio (zebrafish): ric3b, ric3a

Cross-references
* GO: 0033130

References
* Halevi S et al. Conservation within the RIC-3 gene family. Effectors of mammalian nicotinic acetylcholine receptor expression. J Biol Chem 278:34411-7 (2003) doi:10.1074/jbc.M300170200
